MNXR144049: reaction in the MetaNetX namespace

Reaction: caffeoyl-4'-hydroxyphenyllactate + a reduced flavin + O2 = an oxidized flavin + (R)-rosmarinate + H2O
Not balanced or not checked.
Compounds:
- caffeoyl-4'-hydroxyphenyllactate (MNXM10863; metacycM:CPD-6979), C18H15O7, charge -1, SMILES O=C(/C=C/C1=CC(O)=C(O)C=C1)O[C@H](CC1=CC=C(O)C=C1)C(=O)[O-]
- a reduced flavin (MNXM728238; chebi:62787), C12H11N4O2*, charge 0, SMILES [*]N1C2=CC(C)=C(C)C=C2NC2=C1NC(=O)NC2=O
- O2 (MNXM735438; chebi:15379), O2, charge 0, SMILES O=O
- an oxidized flavin (MNXM729100; chebi:60531), C12H8N4O2*, charge -1, SMILES [*]N1C2=CC(C)=C(C)C=C2N=C2C(=O)[N-]C(=O)N=C21
- (R)-rosmarinate (MNXM731509; chebi:71493), C18H15O8, charge -1, SMILES O=C(/C=C/C1=CC=C(O)C(O)=C1)O[C@H](CC1=CC(O)=C(O)C=C1)C(=O)[O-]
- H2O (WATER; mnx:WATER), H2O, charge 0, SMILES [H]O[H]
EC numbers: 1.14.14

The same reaction in each source database:
- MetaCyc RXN-7629: caffeoyl-4'-hydroxyphenyllactate + a reduced [NADPH-hemoprotein reductase] + dioxygen => (R)-rosmarinate + an oxidized [NADPH-hemoprotein reductase] + H2O
